Compound: Carnosol
KEGG compound C09069

Properties:
Formula: C20H26O4
Exact mass: 330.1831
Mol weight: 330.42

Classification:
Phytochemical compounds > Terpenoids > Diterpenoids (C20) > Abietanes

Cross-references:
CAS: 5957-80-2
PubChem: 11261
ChEBI: 3429
KNApSAcK: C00003410
NIKKAJI: J39.959K
